MNXR137759: (3R)-3-Hydroxyoctadecanoyl-[acyl-carrier-protein] hydro-lyase

Reaction: trans-octadec-2-enoyl-[acyl-carrier protein] (MNXM728720) + H2O (WATER) = (3R)-3-Hydroxyoctadecanoyl-[acyl-carrier protein] (MNXM9418)
Not balanced or not checked.
Compounds:
- trans-octadec-2-enoyl-[acyl-carrier protein] (MNXM728720; seedM:cpd15572)
- H2O (WATER; mnx:WATER), H2O, charge 0, SMILES [H]O[H]
- (3R)-3-Hydroxyoctadecanoyl-[acyl-carrier protein] (MNXM9418; seedM:cpd17051)

The same reaction in each source database:
- ModelSEED rxn13843 ((3R)-3-Hydroxyoctadecanoyl-[acyl-carrier-protein] hydro-lyase; HODHL8): (3R)-3-Hydroxyoctadecanoyl-[acyl-carrier protein] = H2O + trans-octadec-2-enoyl-[acyl-carrier protein]
